ADCY1
Type: protein
Organism: Homo sapiens
Identifier: Q08828
Protein name: Adenylate cyclase type 1

Targets:
- ADCY1 up-regulates the activity of PRKACA (indirect). PMID 27065076
- ADCY1 up-regulates 3',5'-cyclic AMP (small molecule) by chemical modification. PMID 17251915, PMID 22863277
- ADCY1 up-regulates the quantity of 3',5'-cyclic AMP (small molecule) by chemical modification. PMID 15385642